One subsystem of iLJ478, a genome-scale metabolic model of Thermotoga maritima MSB8: 8 reactions and 7 genes.

reaction | equation | compartment | EC | gene rule | PMID
Acetylornithine transaminase | N2-Acetyl-L-ornithine + 2-Oxoglutarate <=> N-Acetyl-L-glutamate 5-semialdehyde + L-Glutamate | cytosol | 2.6.1.11 | TM1785 | -
N-acetyl-g-glutamyl-phosphate reductase | N-Acetyl-L-glutamate 5-semialdehyde + Nicotinamide adenine dinucleotide phosphate + Phosphate <=> N-Acetyl-L-glutamyl 5-phosphate + H+ + Nicotinamide adenine dinucleotide phosphate - reduced | cytosol | 1.2.1.38 | argC | -
N-acetylglutamate synthase | Acetyl-CoA + L-Glutamate => N-Acetyl-L-glutamate + Coenzyme A + H+ | cytosol | 2.3.1.1 | argJ | -
Acetylglutamate kinase | N-Acetyl-L-glutamate + ATP => N-Acetyl-L-glutamyl 5-phosphate + ADP | cytosol | 2.7.2.8 | TM1784 | -
Ornithine transacetylase | N2-Acetyl-L-ornithine + L-Glutamate <=> N-Acetyl-L-glutamate + Ornithine | cytosol | 2.3.1.35 | argJ | -
Ornithine carbamoyltransferase | Carbamoyl phosphate + Ornithine <=> L-Citrulline + H+ + Phosphate | cytosol | 2.1.3.3 | TM1097 | -
Argininosuccinate synthase | L-Aspartate + ATP + L-Citrulline <=> AMP + N(omega)-(L-Arginino)succinate + H+ + Diphosphate | cytosol | 6.3.4.5 | TM1780 | -
Argininosuccinate lyase | N(omega)-(L-Arginino)succinate <=> L-Arginine + Fumarate | cytosol | 4.3.2.1 | argH | -

Genes: TM1784, argJ, argC, argH, TM1780, TM1097, TM1785

Subsystem: Arginine Biosynthesis